ModelSEED biochemistry: EC 1.3.7

37 reactions.

1.3.7.4-RXN (rxn30565): (3Z)-Phytochromobilin + OX-FERREDOXIN <=> Biliverdin + Reduced-ferredoxins. EC 1.3.7.4-; not balanced as written (CPDFORMERROR)
mesobiliverdin:ferredoxin oxidoreductase (rxn40783): 2 Oxidized-ferredoxins + mesobiliverdin <=> 2 H+ + Biliverdin + 2 Reduced-ferredoxins. EC 1.3.7.-; MetaCyc RXN-15989
1,4,5,6-Tetrahydro-6-oxonicotinate:ferredoxin oxidoreductase (rxn06329): 2 H+ + 6-Hydroxynicotinate + Reducedferredoxin <=> 1,4,5,6-Tetrahydro-6-oxonicotinate + Oxidizedferredoxin. EC 1.3.7.1; KEGG R03164
6-oxotetrahydronicotinate dehydrogenase (rxn18992): 1,4,5,6-Tetrahydro-6-oxonicotinate + Oxidized-ferredoxins <=> 2 H+ + 6-Hydroxynicotinate + Reduced-ferredoxins. EC 1.3.7.1; MetaCyc 6-HYDROXYNICOTINATE-REDUCTASE-RXN; also called 1,4,5,6-tetrahydro-6-oxonicotinate:ferredoxin oxidoreductase; 6-hydroxynicotinate reductase; 6-hydroxynicotinic reductase; 6-oxo-1,4,5,6-tetrahydronicotinate:ferredoxin oxidoreductase; not balanced as written (CI:1)
unnamed reaction (rxn48060): 1,4,5,6-Tetrahydro-6-oxonicotinate + 2 Oxidized-ferredoxins <=> 2 H+ + 6-Hydroxynicotinate + 2 Reduced-ferredoxins. EC 1.3.7.1; MetaCyc 6-HYDROXYNICOTINATE-REDUCTASE-RXN
15,16-dihydrobiliverdin:ferredoxin oxidoreductase (rxn06981): 2 H+ + Biliverdin + Reducedferredoxin <=> 15,16-Dihydrobiliverdin + Oxidizedferredoxin. EC 1.3.7.2; KEGG R05818
15,16-dihydrobiliverdin:ferredoxin oxidoreductase (rxn17227): 15,16-Dihydrobiliverdin <=> Biliverdin + Reduced-ferredoxins. EC 1.3.7.2; MetaCyc 1.3.7.2-RXN; also called PebA; not balanced as written (MI:Fe:2/H:-2/R:8/S:2|CI:5)
15,16-dihydrobiliverdin:ferredoxin oxidoreductase (rxn27485): 15,16-Dihydrobiliverdin + MONOMER-11892 <=> Biliverdin + Reduced-ferredoxins. EC 1.3.7.2; not balanced as written (CPDFORMERROR)
unnamed reaction (rxn44868): 15,16-Dihydrobiliverdin + 2 Oxidized-ferredoxins <=> 2 H+ + Biliverdin + 2 Reduced-ferredoxins. EC 1.3.7.2; MetaCyc 1.3.7.2-RXN
(3Z)-phycoerythrobilin:ferredoxin oxidoreductase (rxn06982): 2 H+ + 15,16-Dihydrobiliverdin + Reducedferredoxin <=> (3Z)-Phycoerythrobilin + Oxidizedferredoxin. EC 1.3.7.3; KEGG R05819
phycoerythrobilin:ferredoxin oxidoreductase (rxn17228): (3Z)-Phycoerythrobilin + Oxidized-ferredoxins <=> 2 H+ + 15,16-Dihydrobiliverdin + Reduced-ferredoxins. EC 1.3.7.3; MetaCyc 1.3.7.3-RXN; also called (3Z)-phycoerythrobilin:ferredoxin oxidoreductase; PebB; not balanced as written (CI:1)
unnamed reaction (rxn43510): (3Z)-Phycoerythrobilin + 2 Oxidized-ferredoxins <=> 2 H+ + 15,16-Dihydrobiliverdin + 2 Reduced-ferredoxins. EC 1.3.7.3; MetaCyc 1.3.7.3-RXN
phytochromobilin:ferredoxin oxidoreductase, chloroplast / phytochromobilin synthase (HY2) (rxn06451): (3Z)-Phytochromobilin + Oxidizedferredoxin <=> 2 H+ + Biliverdin + Reducedferredoxin. EC 1.3.7.4; also called (3Z)-phytochromobilin:ferredoxin oxidoreductase; phytochromobilin:ferredoxin oxidoreductase, phytochromobilin synthase (HY2)
(3Z)-phytochromobilin:ferredoxin oxidoreductase (rxn11991): (3Z)-Phytochromobilin + 2 Oxidizedferredoxin <=> 2 H+ + Biliverdin + 2 Reducedferredoxin. EC 1.3.7.4; KEGG R03678; not balanced as written (CI:-2)
(3Z)-phytochromobilin:ferredoxin oxidoreductase (rxn17229): (3Z)-Phytochromobilin + Oxidized-ferredoxins <=> 2 H+ + Biliverdin + Reduced-ferredoxins. EC 1.3.7.4; MetaCyc 1.3.7.4-RXN; also called HY2; PphiB synthase; phytochromobilin synthase; phytochromobilin:ferredoxin oxidoreductase; not balanced as written (CI:1)
unnamed reaction (rxn46210): (3Z)-Phytochromobilin + 2 Oxidized-ferredoxins <=> 2 H+ + Biliverdin + 2 Reduced-ferredoxins. EC 1.3.7.4; MetaCyc 1.3.7.4-RXN
(3Z)-phycocyanobilin:ferredoxin oxidoreductase (rxn06980): 4 H+ + Biliverdin + Reducedferredoxin <=> (3Z)-Phycocyanobilin + Oxidizedferredoxin. EC 1.3.7.5; KEGG R05817; not balanced as written (CI:-2)
(3Z)-phycocyanobilin:ferredoxin oxidoreductase (rxn17230): (3Z)-Phycocyanobilin + Oxidized-ferredoxins <=> 4 H+ + Biliverdin + Reduced-ferredoxins. EC 1.3.7.5; MetaCyc 1.3.7.5-RXN; also called phycocyanobilin:ferredoxin oxidoreductase; not balanced as written (CI:3)
Phycocyanobilin:ferredoxin oxidoreductase (rxn27486): (3Z)-Phycocyanobilin + MONOMER-11892 <=> Biliverdin + Reduced-ferredoxins. EC 1.3.7.5; not balanced as written (CPDFORMERROR)
unnamed reaction (rxn46161): (3Z)-Phycocyanobilin + 4 Oxidized-ferredoxins <=> 4 H+ + Biliverdin + 4 Reduced-ferredoxins. EC 1.3.7.5; MetaCyc 1.3.7.5-RXN
(3Z)-phycoerythrobilin:ferredoxin oxidoreductase (from biliverdin IXalpha) (rxn16333): (3Z)-Phycoerythrobilin + 2 Oxidizedferredoxin <=> 4 H+ + Biliverdin + 2 Reducedferredoxin. EC 1.3.7.6; KEGG R09491
(3Z)-phycoerythrobilin:ferredoxin oxidoreductase (from biliverdin IXalpha) (rxn25485): (3Z)-Phycoerythrobilin + 2 Oxidized-ferredoxins <=> 4 H+ + Biliverdin + 2 Reduced-ferredoxins. EC 1.3.7.6; MetaCyc RXN-9292; also called PebS; phycoerythrobilin synthase; not balanced as written (CI:2)
unnamed reaction (rxn46771): (3Z)-Phycoerythrobilin + 4 Oxidized-ferredoxins <=> 4 H+ + Biliverdin + 4 Reduced-ferredoxins. EC 1.3.7.6; MetaCyc RXN-9292
ferredoxin:protochlorophyllide reductase (ATP-dependent) (rxn22222): 2 H2O + 2 ATP + Chlorophyllide + Reduced-ferredoxins <=> 2 ADP + 2 Phosphate + 4 H+ + monovinyl protochlorophyllide a + Oxidized-ferredoxins. EC 1.3.7.7; MetaCyc RXN-11902; also called ATP-dependent ferredoxin:protochlorophyllide-a 7,8-oxidoreductase; light-independent protochlorophyllide reductase; not balanced as written (CI:3)
unnamed reaction (rxn40962): 2 ADP + 2 Phosphate + Chlorophyllide + 2 Oxidized-ferredoxins <=> 2 H2O + 2 ATP + 2 Reduced-ferredoxins. EC 1.3.7.7; MetaCyc RXN-11902; not balanced as written (MI:C:-35/H:-31/Mg:-1/N:-4/O:-5|CI:1)
cyclohexa-1,5-diene-1-carbonyl-CoA:ferredoxin oxidoreductase (aromatizing, ATP-forming) (rxn06167): 2 H2O + 2 ATP + Benzoyl-CoA + AH2 <=> 2 ADP + 2 Phosphate + Cyclohexa-1,5-dienecarbonyl-CoA + A. EC 1.3.7.8; KEGG R02451; also called Cyclohexa-1,5-diene-1-carbonyl-CoA:acceptor; not balanced as written (MI:N:1/R:1|CI:-2)
ammonium:acceptor oxidoreductase (ATP-forming) (rxn14021): 2 ADP + 2 Phosphate + NH3 + A <=> H2O + 2 ATP + Hydroxylamine + AH2. EC 1.3.7.8; KEGG R00283; not balanced as written (MI:H:-1/N:-1/R:-1|CI:1)
benzoyl-CoA reductase (rxn17231): 2 ADP + 2 Phosphate + Cyclohexa-1,5-dienecarbonyl-CoA + Oxidized-ferredoxins <=> 2 H2O + 2 ATP + Benzoyl-CoA + Reduced-ferredoxins. EC 1.3.7.8; MetaCyc 1.3.99.15-RXN; also called benzoyl-CoA reductase (dearomatizing); cyclohexa-1,5-diene-1-carbonyl-CoA:ferredoxin oxidoreductase (aromatizing, ATP-forming); not balanced as written (CI:1)
unnamed reaction (rxn43023): 2 ADP + 2 Phosphate + Cyclohexa-1,5-dienecarbonyl-CoA + 2 Oxidized-ferredoxins <=> 2 H2O + 2 ATP + Benzoyl-CoA + 2 Reduced-ferredoxins. EC 1.3.7.8; MetaCyc 1.3.99.15-RXN
benzoyl-CoA:acceptor oxidoreductase (rxn11651): 4-Hydroxybenzoyl-CoA + AH2 <=> H2O + Benzoyl-CoA + A. EC 1.3.7.9; KEGG R05316; not balanced as written (MI:H:2/N:1/R:1)
4-hydroxybenzoyl-CoA reductase (dehydroxylating) (rxn20482): H2O + Benzoyl-CoA + Oxidized-ferredoxins <=> 2 H+ + 4-Hydroxybenzoyl-CoA + Reduced-ferredoxins. EC 1.3.7.9; MetaCyc OHBENZCOARED-RXN; also called 4-hydroxybenzoyl-CoA reductase; 4-hydroxybenzoyl-CoA:(acceptor) oxidoreductase; benzoyl-CoA:acceptor oxidoreductase; not balanced as written (CI:1)
unnamed reaction (rxn42441): H2O + Benzoyl-CoA + Oxidized-2-4Fe-4S-Ferredoxins <=> 2 H+ + 4-Hydroxybenzoyl-CoA + Reduced-2-4Fe-4S-Ferredoxins. EC 1.3.7.9; MetaCyc OHBENZCOARED-RXN
unnamed reaction (rxn41139): 16 Oxidized-ferredoxins + CPD-17768 <=> 16 H+ + 16 Reduced-ferredoxins + CPD-17767. EC 1.3.7.11; MetaCyc RXN-16519
unnamed reaction (rxn41327): Primary fluorescent chlorophyll catabolite + 2 Oxidized-ferredoxins <=> H+ + Red chlorophyll catabolite + 2 Reduced-ferredoxins. EC 1.3.7.12; MetaCyc RXN-7741
unnamed reaction (rxn41329): Chlorophyllide + 2 Oxidized-ferredoxins <=> 2 H+ + 2 Reduced-ferredoxins. EC 1.3.7.13; MetaCyc RXN-17491; not balanced as written (MI:C:-35/H:-31/Mg:-1/N:-4/O:-5|CI:1)
unnamed reaction (rxn45832): ADP + Phosphate + 2 Oxidized-ferredoxins + bacteriochlorophyllide g <=> H2O + ATP + Divinyl chlorophyllide a + 2 Reduced-ferredoxins. EC 1.3.7.14; MetaCyc RXN-17477
unnamed reaction (rxn43296): ADP + Phosphate + Bacteriochlorophyllide a + 2 Oxidized-ferredoxins <=> H2O + ATP + 2 H+ + 2 Reduced-ferredoxins + 3-acetyl-3-devinylchlorophyllide a. EC 1.3.7.15; MetaCyc RXN-17425